The Epithelial Na+ Channel (ENaC) Family (TC 1.A.6)

Transporter Classification Database family. Class 1: Channels/Pores; subclass 1.A: α-Type Channels. Superfamily: ENaC/P2X Superfamily. 39 transport systems.

1.A.6.1.1  Epithelial Na+ channel, ENaC (regulates salt and fluid homeostasis and blood pressure; regulated by Nedd4 isoforms and SGK1, 2 and 3 kinases) (Henry et al., 2003; Pao 2012). Cd2+ inhibits α-ENaC by binding to the internal pore where it interacts with residues in TMS2 (Takeda et al., 2007). The channel is regulated by palmitoylation of the beta subunit which modulates gating (Mueller et al. 2010). ENaCs are more selective for Naa+ over other cations than ASICs (Yang and Palmer 2018). ENaC plays a role in chronic obstructive pulmonary diseases (COPD) (Zhao et al. 2014). The hetrodimeric complex can consist of αβγ or δβγ subunits, depending on the tissue (Giraldez et al. 2012). The α- and γ-subunits of the epithelial Na+ channel interact directly with the Na+:Cl- cotransporter, NCC, in the renal distal tubule with functional cosequences, and together they determine bodily salt balance and blood pressure (Mistry et al. 2016). ENaC is regulated by syntaxins (Saxena et al. 2006). The cryoEM structure has been solved (Noreng et al. 2018). Interactions between the epithelial sodium channel gamma-subunit and claudin-8 modulates paracellular sodium permeability in the renal collecting duct (Sassi et al. 2020). Tumer necrosis factor, TNF, of 233 aas, is the source of a modified cyclic peptide of 17 aas, solnatide or the TIP peptide, (CGQRETPEGAEAKPWYC), residues 177 - 195), that activates ENaC (Madaio et al. 2019; Martin-Malpartida et al. 2022). Acid-Sensing ion channels are inhibited by KB-R7943, a reverse Na+/Ca2+ exchanger (see TC# 1.D.208) (Sun et al. 2023). EGR-1 contributes to pulmonary edema by regulating the epithelial sodium channel in lipopolysaccharide-induced acute lung injury (Wang et al. 2023). Enhanced glycolysis causes extracellular acidification and activates acid-sensing ion channel 1a in hypoxic pulmonary hypertension (Tuineau et al. 2024).
  Example: αβγ- or δβγ-ENaC heterotrimeric epithelial Na+ channel of Homo sapiens [Animals]
  Substrates: sodium(1+)
  Proteins: SCNN1A (P37088) - Epithelial sodium channel subunit alpha - Homo sapiens (Human) - 2 TMS - Apical cell membrane / Multi-pass membrane protein; SCNN1B (P51168) - Epithelial sodium channel subunit beta - Homo sapiens (Human) - 2 TMS - Apical cell membrane / Multi-pass membrane protein; SCNN1G (P51170) - Epithelial sodium channel subunit gamma - Homo sapiens (Human) - 2 TMS - Apical cell membrane / Multi-pass membrane protein; SCNN1D (P51172) - Epithelial sodium channel subunit delta - Homo sapiens (Human) - 2 TMS
  Structures: 2M3O, 6BQN, 6WTH
  OMIM: 264350, 600228, 613021, 177200, 211400, 600760, 600761, 613071
  PMIDs: 8278374, 8023962, 9654208, 10447117, 17766193, 15489334, 9612219, 11266509, 9575806, 9169421, 11244092, 12167593, 10523338, 11696533, 10404817, 10586178, 12107247, 15734793, 15853823, 16207733, 19462466, 7490094, 7762608, 9813171, 10493829, 7954808, 7550319, 8524790, 8601645, 8589714, 9674649, 9626162, 9794716, 12714866, 15483078, 16959974, 18507830, 19017867, 8824247, 10391210
  Pfam: PF00858

1.A.6.1.2  Amiloride-sensitive cation channel, ASIC1/ASIC3 (also called ASIC1a, BNC1, MDEG, ACCN2 and BNAC2), which is an acid-sensitive (proton-gated) homo- or hetero-oligomeric cation (Na+ (high affinity), Ca2+, K+) channel. It it 98% identical to the human ortholog and associates with DRASIC tomediate touch sensation, being a mechanosensor (lead inhibited) channel (Wang et al., 2006). In pulmonary tissue (lung epithelial cells) it and CFTR interregulate each other (Su et al., 2006). ASIC3 is a sensor of acidic and primary inflammatory pain (Deval et al., 2008). Acid sensing ion channel-1b (ASIC1b), virtually identical to the rat and human orthologs, is stimulated by hypotonic stimuli (Ugawa et al., 2007; Deval et al., 2008). This protein is 98% idientical to the human ortholog Z(as noted above), which is an excitatory neuronal cation channel, involved in physiopathological processes related to extracellular pH fluctuation such as nociception, ischaemia, perception of sour taste and synaptic transmission. The spider peptide toxin psalmotoxin 1 (PcTx1) inhibits its proton-gated cation channel activity (Salinas et al. 2006). ASIC1a localizes to the proximal tubular and contributes to ischaemia/reperfusion (I/)R induced kidney injury (Song et al. 2019). Stomatin (STOM; TC# 8.A.21.1.1) is an inhibitor of ASIC3, and it is anchored to the ASIC3 channel via a site on the distal C-terminus of the channel to stabilizes the desensitized state via an interaction with TMS1 (Klipp et al. 2020). Sun et al. 2020 presented single-particle cryo-EM structures of human ASIC1a (hASIC1a) and the hASIC1a-Mamba1 complex at resolutions of 3.56 and 3.90 Å, respectively. The structures revealed the inhibited conformation of hASIC1a upon Mamba1 binding. Mamba1 prefers to bind hASIC1a in a closed state and reduces the proton sensitivity of the channel, representing a closed-state trapping mechanism. Kinetic analyses of ASIC1a delineated conformational signaling from proton-sensing domains to the channel gate (Vullo et al. 2021). An arginine residue in the outer segment of hASIC1a TMS1 affects both proton affinity and channel desensitization (Chen et al. 2021). Acid-sensing ion channels (ASICs) are weakly sodium selective (sodium:potassium ratio approximately 10:1), while ENaCs show a high preference for sodium over potassium (>500:1). The pre-TMS1 and TMS1 regions of mASIC1a channels are major determinants of ion selectivity (Sheikh et al. 2021). ASIC1a shuttles between the membranous organellar fraction to the plasm membrane (Salinas Castellanos et al. 2022). Multiscale molecular dynamics simulations predict arachidonic acid binding sites in human ASIC1a and ASIC3 transmembrane domains (Ananchenko and Musgaard 2023). Rotundine inhibits the development and progression of colorectal cancer by regulating the expression of prognosis-related genes such as ASIC3 (ACCN3; SLNAC1, TNACT) in humans (Huang et al. 2023). Acid-sensing ion channel (ASIC)3 may be a therapeutic target for the control of glioblastoma cancer stem cells growth (Balboni et al. 2024). 4-(Azolyl)-benzamidines are a Novel Chemotype for ASIC1a Inhibitors (Platonov et al. 2024). Aldosterone regulates ENaC trafficking in the kidney (Frindt et al. 2025).
  Example: αβγENaC of Rattus norvegicus. DRASIC (O35240) ASIC3 (O55163) ASIC1 (P55926) [Animals]
  Substrates: sodium(1+), potassium(1+), cation
  Proteins: Asic3 (O35240) - Acid-sensing ion channel 3 - Rattus norvegicus (Rat) - 2 TMS - Cytoplasm / Multi-pass membrane protein; Asic1 (P55926) - Acid-sensing ion channel 1 - Rattus norvegicus (Rat) - 2 TMS - Cell membrane / Multi-pass membrane protein; Asic2 (Q62962) - Acid-sensing ion channel 2 - Rattus norvegicus (Rat) - 1 TMS - Cell membrane / Multi-pass membrane protein
  PMIDs: 9062189, 9707631, 11448963, 11588592, 9360943, 10829030, 10798398, 11588175, 12198124, 11842212, 12947112, 15369669, 15452199, 8631835, 9368048, 11457851, 14976185, 15504740, 9261094, 10187795, 10842183, 11528414, 11587714, 11120882, 12486159, 14522957, 12526774, 12668052, 15044953, 15317815
  Pfam: PF00858

1.A.6.1.3  The epithelial Na+ channel, EnaC5 (involved in fluid and electrolyte homeostasis). The C-terminus of each subunit (α, β, and γ) contains a PPXY motif for interaction with the WW domains of the ubiquitin-protein ligases, Nedd4 and Nedd4-2. Disruption of this interaction, as in Liddle's syndrome where mutations delete or alter the PPXY motif of either the β or γ subunits, has been shown to result in increased ENaC activity and arterial hypertension. N4WBP5A (Nedd4-family interacting protein-2) plays a role (see 8.A.30; Konstas et al., 2002). Wiemuth & Grunder (2010) showed that an unknown ligand, interacting with an amino acyl residue in the extracellular domain, tunes Ca2+ inhibition in the rat protein, but not the mouse orthologue.
  Example: ENaC5 of Rattus norvegicus (Q9R0W5) [Animals]
  Substrates: sodium(1+)
  Protein: Asic5 (Q9R0W5) - Bile acid-sensitive ion channel - Rattus norvegicus (Rat) - 2 TMS - Cell membrane / Multi-pass membrane protein
  PMIDs: 10457052
  Pfam: PF00858

1.A.6.1.4  ACD-1 (degenerin-like glial acid-sensitive channel) is constitutively open and impermeable to Ca2+, yet is required with neuronal DEG/ENaC channel, DEG-1 (1.A.6.2.1) for acid avoidance and chemotaxis to the amino acid lysine (Wang et al. 2008).
  Example: ACD-1 of Caenorhabditis elegans (P91102) [animal]
  Substrates: calcium(2+)
  Protein: acd-1 (P91102) - Putative uncharacterized protein - Caenorhabditis elegans - 2 TMS - Secreted
  PMIDs: 9851916
  Pfam: PF00858

1.A.6.1.5  Neuronal acid-sensing cation channel-1, ASIC1 (>90% identical to ASIC1 of Rat (TC#1.A.6.1.2)). 3D structure (1.9Å resolution) has been solved (Jasti et al., 2007). Regulated by the glucocorticoid-induced kinase-1 isoform 1 (SGK1.1) (Arteaga et al., 2008). Residues in the second transmembrane domain of the ASIC1a that contribute to ion selectivity have been defined (Carattino and Della Vecchia, 2012). Outlines of the pore in open and closed conformations describe the gating mechanism (Li et al., 2011). Interactions between two extracellular linker regions control sustained channel opening (Springauf et al., 2011). Can form monomers, trimers and tetramers, but the tetramer may be the predominant species in the plasma membrane (van Bemmelen et al. 2015). The C-terminal tail projects into the cytosol by approximately 35 Å, and the N and C tails from the same subunits are closer than those of adjacent subunits (Couch et al. 2021).
  Example: ASIC-1 of Gallus gallus (Q1XA76) [Animals]
  Substrates: cation
  Protein: ASIC1 (Q1XA76) - Acid-sensing ion channel 1 - Gallus gallus (Chicken) - 2 TMS - Cell membrane / Multi-pass membrane protein
  Structures: 2QTS, 3HGC, 3IJ4, 3S3W, 3S3X, 4FZ0, 4FZ1, 4NTW, 4NTX, 4NTY, 4NYK, 5WKU, 5WKV, 5WKX, 5WKY, 6AVE, 6CMC, 6VTK, 6VTL
  PMIDs: 16002453, 17882215, 19641589
  Pfam: PF00858

1.A.6.1.6  Acid sensing cation channel ASIC4.1 (senses and gated by extracellular pH) (forms homomers and heteromers with ASIC4.2) (Chen et al., 2007)AnimalsASIC4.1 of Danio rerio (Q708S4)
  Substrates: cation
  Protein: asic4a (Q708S4) - Acid-sensing ion channel 4-A - Danio rerio (Zebrafish) (Brachydanio rerio) - 2 TMS - Cell membrane / Multi-pass membrane protein
  PMIDs: 14970195
  Pfam: PF00858

1.A.6.1.7  Acid sensing cation channel ASIC4.2 (does not sense extracellular pH) (forms homomers and heteromers with ASIC4.1) (Chen et al., 2007).AnimalsASIC4.2 of Danio rerio (Q708S3)
  Substrates: cation
  Protein: asic4b (Q708S3) - Acid-sensing ion channel 4-B - Danio rerio (Zebrafish) (Brachydanio rerio) - 2 TMS - Cell membrane / Multi-pass membrane protein
  PMIDs: 14970195
  Pfam: PF00858

1.A.6.1.8  Amiloride and acid-sensitive cation channels, ASIC2a and ASIC2b are splice variants of the same gene (ACCN1, ACCN, BNAC1, MDEG) product. Regions involved in acid (proton) sensing and confering tachyphylasis have been identified (Schuhmacher et al. 2015). ASIC2 isoforms have different subcellular distributions: ASIC2a targets the cell surface while ASIC2b resides in the ER. TMS1 and the proximal post-TMS1 domain (17 amino acids) of ASIC2a are critical for membrane targeting, and replacement of corresponding residues in ASIC2b by those of ASIC2a conferred proton-sensitivity as well as surface expression to ASIC2b (Kweon et al. 2016). This protein is 99% identical to the human ortholog with acc# Q16515. Rapid resensitization of ASIC2a is conferred by three amino acid residues near the N terminus (Lee et al. 2019). The human ortholog of ASIC1 (UniProt acc # P783480 is 98% identical to the mouse ortholog. ASIC1 plays a role in the occurrence and development of several types of tumors (Wang et al. 2022).
  Example: ASIC1b of Mus musculus [Animals]
  Substrates: cation
  Protein: Asic2 (Q925H0) - Acid-sensing ion channel 2 - Mus musculus (Mouse) - 1 TMS - Cell membrane / Multi-pass membrane protein

1.A.6.1.9  Acid-sensing ion channel 2, ASIC2, of 520 aas and 2 TMSs.
  Example: ASIC2 of Petromyzon marinus (Sea lamprey)
  Substrates: ion
  Protein: S4RU13 - Uncharacterized protein - Petromyzon marinus (Sea lamprey) - 2 TMS

1.A.6.1.10  Acid-sensing ion channel 1, ACCN2 of 514 aas and 2 TMSs.
  Example: ACCN2 of Lampetra fluviatilis (European river lamprey) (Petromyzon fluviatilis)
  Substrates: ion
  Protein: Q1XA79 - Acid-sensing ion channel 1 - Lampetra fluviatilis (European river lamprey) - 2 TMS

1.A.6.1.11  (Bile) acid-sensitive ion channel, BASIC (ASIC, ACCN5, HINAC), of 505 aas. Cation channel that gives rise to very low constitutive currents in the absence of activation. The activated channel exhibits selectivity for sodium, and is inhibited by amiloride (Schaefer et al. 2000). A cytoplasmic amphipathic α-helix controls activity (Schmidt et al. 2016). This system may be present in mitochondria ().
  Example: BASIC of Homo sapiens
  Substrates: ion, sodium(1+)
  Protein: ASIC5 (Q9NY37) - Bile acid-sensitive ion channel - Homo sapiens (Human) - 1 TMS - Cell membrane / Multi-pass membrane protein

1.A.6.1.12  Duplicated ENaC with 990 aas and 4 TMSs in a 1 + 2 + 1 TMS arrangement.
  Example: Duplicated ENaC of Exaiptasia pallida
  Protein: KXJ23659.1 - Acid-sensing ion channel 4 - Exaiptasia pallida - 4 TMS

1.A.6.1.13  Acid-sensing ion channel 5 isoform X1 pf 639 aas and possibly 7 TMSs with 5 TMSs in an N-terminal domain not related to ASICs followed by two TMSs, one N-terminal and one C-terminal, all in the ASIC domain of the protein.
  Example: ASIC5 of Brachionus plicatilis
  Protein: RNA26637 - RNA26637.1 acid-sensing ion channel 5 isoform X1 - Brachionus plicatilis - 6 TMS

1.A.6.1.14  FMRFamide (peptide)-gated ionotropic receptor Na+ channel, NaC2-4 or NaC2, 3 and 5 (gated by neuropeptides Hydra-RFamides I and II; present in tentacles) (Golubovic et al. 2007). Three homologous subunits, NaC2, 3 and 5, assemble to form a more typical high affinity peptide-gated ion channel (Durrnagel et al., 2010).
  Example: NaC2-5 of Hydra magnipapillata: NaC2 - A8DZR6 NaC3 - A8DZR7 NaC4 - A8DZR8 NaC5 - D3UD58 [Cniderians]
  Proteins: A8DZR6 - Hydra Na channel 2 - Hydra magnipapillata (Hydra) - 2 TMS - Secreted; A8DZR7 - Hydra Na channel 3 - Hydra magnipapillata (Hydra) - 2 TMS - Secreted; A8DZR8 - Hydra Na channel 4 - Hydra magnipapillata (Hydra) - 1 TMS - Secreted; D3UD58 - Hydra Na channel subunit 5 - Hydra magnipapillata - 2 TMS
  PMIDs: 17911098
  Pfam: PF00858

1.A.6.1.15  Uncharacterized protein of 1029 aas and 4 TMSs, two near the N- and C-termini, and two more at residues 410 and 600. The region of homology with other members of the family are residues 570 to 1000, thus including the last two TMSs.
  Example: UP of Cloeon dipterum
  Protein: CAB3374971.1 - Hypothetical predicted protein - Cloeon dipterum - 3 TMS

1.A.6.1.16  Uncharacterized protein of 418 aas and 3 TMSs.
  Example: UP of Allacma fusca
  Protein: CAG7827715.1 - unnamed protein product - Allacma fusca - 3 TMS

1.A.6.1.17  Broad-range thermal receptor 1 protein of 431 aas and 2 TMSs, N- and C-terminal. A nonvisual and extraocular sunlight detection mechanism occurs via the broad-range thermal receptor 1 (BRTNaC1, temperature range = 33 to 48 °C) in centipede antennae. BRTNaC1, a heat-activated cation-permeable ion channel, Heat activation of BRTNaC1 exhibits strong pH dependence controlled by two protonatable sites. Physiologically, temperature-dependent activation of BRTNaC1 upon sunlight exposure comes from a striking photothermal effect on the antennae, where a slightly acidic environment (pH 6.1) of the body fluid leads to the protonation of BRTNaC1 and switches on its high thermal sensitivity. Testosterone potently inhibits heat activation of BRTNaC1 and the sunlight avoidance behavior of centipedes. This suggests a sophisticated strategy for nonvisual sunlight detection in myriapods (Yao et al. 2023).
  Example: BRTNaCl of Scolopendra subspinipes (centipede)
  Protein: WCI13718.1 - broad-range thermal receptor 1 protein - Scolopendra subspinipes - 2 TMS

1.A.6.1.18  Acid-sensing ion channel 1B-like of 524 aas and 3 TMSs.
  Example: ASIC 1B of Daphnia pulex
  Substrates: cation
  Protein: XP_046452488 - XP_046452488.1 acid-sensing ion channel 1B-like - Daphnia pulex - 1 TMS

1.A.6.1.19  
  Substrates: sodium(1+)
  Protein: ASIC3 (Q9UHC3) - Acid-sensing ion channel 3 - Homo sapiens (Human)

1.A.6.2.1  Degenerin-1 Worm Degenerin-1 of Caenorhabditis elegans (P24585)
  Substrates: sodium(1+)
  Protein: deg-1 (P24585) - Degenerin deg-1 - Caenorhabditis elegans - 2 TMS - Membrane / Multi-pass membrane protein
  PMIDs: 7627559, 9851916, 2342572
  Pfam: PF00858

1.A.6.2.2  Touch-responsive mechanosensitive degenerin channel complex (Mec-4/Mec-10 form the cation/Ca2+-permeable channel; Mec-2 and Mec-6 regulate) (Bianchi, 2007; Chelur et al., 2002; ). Mec-6 is a chaparone protein required for functional insertion (Matthewman et al. 2018). Mec-10 plays a role in the response to mechanical forces such as laminar shear stress (Shi et al. 2016). MEC-4 or MEC-10 mutants that alter the channel's LSS response are primarily clustered between the degenerin site and the selectivity filter, a region that likely forms the narrowest portion of the channel pore (Shi et al. 2018). TMS2 forms the Ca2+ channel of Mec-4. A C-terminal domain affects trafficking of a neuronally expressed DEG/ENaC. Neuronal swelling occurs prior to commitment to necrotic death (Royal et al. 2005).
  Example: Mec-2, 4, 6, 10 mechanosensitive degenerin channel complex in Caenorhabditis elegans Mec-4 Mec-10 Mec-6 Mec-2 [Worm]
  Substrates: calcium(2+), sodium(1+), cation
  Proteins: mec-6 (O01811) - Mechanosensory abnormality protein 6 - Caenorhabditis elegans - 3 TMS - Cell membrane / Single-pass membrane protein; mec-4 (P24612) - Degenerin mec-4 - Caenorhabditis elegans - 3 TMS - Membrane / Multi-pass membrane protein; mec-10 (P34886) - Degenerin mec-10 - Caenorhabditis elegans - 1 TMS - Cell membrane / Multi-pass membrane protein; mec-2 (Q27433) - Mechanosensory protein 2 - Caenorhabditis elegans - 2 TMS - Membrane / Single-pass membrane protein
  Structures: 2K2B, 5TTT
  PMIDs: 8655580, 9851916, 1672038, 12478294, 7509039, 11875573, 17261841, 7477350
  Pfam: PF00858, PF01731, PF01145

1.A.6.2.3  Degenerin channel, UNC-105. (Activated by degeneration or hypercontraction-causing mutations) (Bianchi, 2007; García-Añoveros et al., 1998)
  Example: UNC-105 of Caenorhabditis elegans (Q09274) [Animals]
  Substrates: sodium(1+)
  Protein: unc-105 (Q09274) - Degenerin-like protein unc-105 - Caenorhabditis elegans - 2 TMS - Membrane / Multi-pass membrane protein
  PMIDs: 8662524, 9851916, 3744028, 3744029, 9655510, 15020702, 15254157, 17761667
  Pfam: PF00858

1.A.6.2.4  Motility and anesthetic-sensitive degenerin, UNC-8 (Uncoordinated protein-8) Na+ (not Ca2+) channel (regulated by UNC-1 (a mammalian stomatin homologue)). UNC-1 and UNC-8 are found in cholesterol/sphingolipid rafts together with UNC-24 (Bianchi, 2007; Sedensky et al., 2004). UNC-8 is inhibited by μM concentrations of extracellular divalent cations mediated by the extracellular finger domain (Matthewman et al. 2018).
  Example: UNC-8 of Caenorhaditis elegans (Q21974) [Animals]
  Substrates: sodium(1+)
  Protein: unc-8 (Q21974) - Degenerin unc-8 - Caenorhabditis elegans - 3 TMS - Membrane / Multi-pass membrane protein
  PMIDs: 9851916
  Pfam: PF00858

1.A.6.2.5  Mechanotransduction degenerin, DEL-1 (Bianchi, 2007).
  Example: DEL-1 of Caenorhabditis elegans (Q19038) [Animals]
  Substrates: sodium(1+)
  Protein: del-1 (Q19038) - Degenerin del-1 - Caenorhabditis elegans - 3 TMS - Membrane / Multi-pass membrane protein
  PMIDs: 9851916
  Pfam: PF00858

1.A.6.2.6  Serum paraoxonase/arylesterase 1, PON 1 (Aromatic esterase 1) (A-esterase 1) (Serum aryldialkylphosphatase 1)
  Example: PON1 of Homo sapiens [Animals]
  Substrates: sodium(1+)
  Protein: PON1 (P27169) - Serum paraoxonase/arylesterase 1 - Homo sapiens (Human) - Secreted
  Structures: 1V04

1.A.6.2.7  Ion channel of 686 aas and 2 TMSs, one at the N-terminus and one at the C-terminus. The N-terminal half of this protein is cycsteine-rich and shows similarity with 9.B.87.1.12, while the C-terminal half shows extensive similarity with 1.A.6.2 proteins.
  Example: Ion channel of Pristionchus pacificus
  Protein: PDM81116.1 - ion channel - Pristionchus pacificus - 2 TMS

1.A.6.3.1  Peptide neurotransmitter-gated ionotropic receptor Snail Phe-Met-Arg-Phe-NH2-activated Na+ channel of Helix aspersa
  Substrates: ion
  Protein: Q25011 - FMRFamide-activated amiloride-sensitive sodium channel - Cornu aspersum (Brown garden snail) (Helix aspersa) - 1 TMS - Membrane / Multi-pass membrane protein
  PMIDs: 7501021
  Pfam: PF00858

1.A.6.3.2  FMRFamide (peptide)-gated sodium channel, FaNaC. The charge on aspartate-552 in TMS2 influcences the gating properties and potency of the channel (Kodani and Furukawa 2010; Kodani and Furukawa 2014). The FMRFamide-evoked current through AkFaNaC was depressed 2-3-fold by millimolar (1.8 mM) Ca2+ (Fujimoto et al. 2017). Both D552 and D556 were indispensable for the sensitivity of FaNaC to millimolar Ca2+. The Ca2+-sensitive gating was recapitulated by an allosteric model in which Ca2+-bound channels are more difficult to open. The desensitization of FaNaC was also inhibited by Ca2+ (Fujimoto et al. 2017). High-resolution cryo-EM structures of FaNaC in both apo and FMRFamide-bound states have been solved (Liu et al. 2023). AcFaNaC forms a chalice-shaped trimer and possesses several notable features, including two FaNaC-specific insertion regions, a distinct finger domain and non-domain-swapped TMS2 in the transmembrane domain (TMD). One FMRFamide binds to each subunit in a cleft located in the top-most region of the extracellular domain, with participation of residues from the neighboring subunit. Bound FMRFamide hass an extended conformation. FMRFamide binds tightly to A. californica FaNaC in an N terminus-in manner, which causes collapse of the binding cleft and induces large local conformational rearrangements. Such conformational changes are propagated downward toward the TMD via the palm domain, possibly resulting in outward movement of the TMD and dilation of the ion conduction pore (Liu et al. 2023).
  Example: FaNaC of Aplysia kurodai [Animals]
  Substrates: sodium(1+)
  Protein: Q4H3X6 - FMRFamide-gated Na+ channel - Aplysia kurodai (Kuroda's sea hare) - 2 TMS

1.A.6.3.3  Uncharacterized protein of 577 aas and 2 TMSs, N- and C-terminal.
  Example: UP of Taenia asiatica
  Protein: VDK37503.1 - unnamed protein product - Taenia asiatica - 2 TMS

1.A.6.3.4  Uncharacterized protein of 616 aas and 2 TMSs, N- and C-terminal.
  Example: UP of Hymenolepis diminuta
  Protein: VDL61956.1 - unnamed protein product - Hymenolepis diminuta - 2 TMS

1.A.6.3.5  Uncharacterized protein of 534 aas and 2 TMSs.
  Example: UP of Helobdella robusta
  Protein: XP_009010843.1 - hypothetical protein HELRODRAFT_167076 - Helobdella robusta - 2 TMS

1.A.6.4.1  Ripped pocket (Rpk) fly gonad-specific Na+ channel (amiloride-sensitive) (Adams et al., 1998).
  Example: Rpk of Drosophila melanogaster [Animals]
  Substrates: sodium(1+)
  Protein: rpk (O46342) - RPK aka DGNAC1 aka CG1058 - Drosophila melanogaster (Fruit fly) - 2 TMS - Membrane / Multi-pass membrane protein
  PMIDs: 9425162, 9600094, 9545267, 12537572, 10731132
  Pfam: PF00858

1.A.6.4.2  Pickpocket of 606 aas and 2 TMSs, N- and C-terminal (Adams et al., 1998; Zhong et al., 2010).
  Example: Pickpocket of Drosophila melanogaster (Q7KT94) [Animals]
  Substrates: sodium(1+)
  Protein: ppk (Q7KT94) - Amiloride-sensitive Na+ channel - Drosophila melanogaster (Fruit fly) - 2 TMS
  PMIDs: 10731132, 9425162, 12537572
  Pfam: PF00858

1.A.6.4.3  Putative Na+ channel
  Example: Putative Na+ channel of Drosophila melanogaster (O61365) [Animals]
  Substrates: sodium(1+)
  Protein: Nach (O61365) - Sodium channel protein Nach - Drosophila melanogaster (Fruit fly) - 2 TMS - Membrane / Multi-pass membrane protein
  PMIDs: 12571352, 10731132, 12537572
  Pfam: PF00858

1.A.6.4.4  Na+ channel protein, NaCh, of 522 aas with 2 or 3 TMSs in a 1 (N-terminal) + 1 or 2 TMSs (C-terminal).
  Example: NaCh of Cyphomyrmex costatus
  Substrates: sodium(1+)
  Protein: KYN08320.1 - Sodium channel protein Nach, partial - Cyphomyrmex costatus - 3 TMS

1.A.6.4.5  Uncharacterized protein of 509 aas and 2 TMSs, N- and C-terminal.
  Example: UP of Laodelphax striatellus (small brown planthopper)
  Protein: RZF35587.1 - hypothetical protein LSTR_LSTR005115 - Laodelphax striatellus - 1 TMS

1.A.6.4.6  Sodium channel protein Nach-like protein, NaCh, of 533 aas with the usual 2N- and C-terminal TMSs, but possibly as many as 6 smaller peaks of hydrophobicity (TMSs?) in between these two TMSs.
  Example: NaCh of Vollenhovia emeryi
  Protein: XP_011862352.1 - PREDICTED: sodium channel protein Nach-like - Vollenhovia emeryi - 3 TMS

1.A.6.5.1  FMRFamide (peptide)-gated ionotropic receptor Na+ channel, NaC2-4 or NaC2, 3 and 5 (gated by neuropeptides Hydra-RFamides I and II; present in tentacles) (Golubovic et al. 2007). Three homologous subunits, NaC2, 3 and 5, assemble to form a more typical high affinity peptide-gated ion channel (Durrnagel et al., 2010).
  Example: Eukaryota Metazoa NaC2-5 of Hydra magnipapillata: NaC2 - A8DZR6 NaC3 - A8DZR7 NaC4 - A8DZR8 NaC5 - D3UD58
  Substrates: sodium(1+)

1.A.6.6.1  
  Substrates: calcium(2+), sodium(1+), potassium(1+), cation